# ring-1,2-phenylacetyl-CoA epoxidase subunit PaaC
KEGG ortholog K02611
Symbol: paaC
EC: 1.14.13.149

Reactions catalysed:
* Phenylacetyl-CoA + Oxygen + NADPH + H+ <=> 2-(1,2-Epoxy-1,2-dihydrophenyl)acetyl-CoA + H2O + NADP+ (R09838)

Pathways:
* Phenylalanine metabolism (map00360)
* Metabolic pathways (map01100)
* Microbial metabolism in diverse environments (map01120)

Modules:
* Phenylacetate degradation, phenylaxetate => acetyl-CoA/succinyl-CoA (M00878)

Functional classification:
* Enzymes > 1. Oxidoreductases > 1.14  Acting on paired donors, with incorporation or reduction of molecular oxygen > 1.14.13  With NADH or NADPH as one donor, and incorporation of one atom of oxygen into the other donor > 1.14.13.149  phenylacetyl-CoA 1,2-epoxidase

Genes in model organisms:
* Escherichia coli K-12 MG1655: paaC

Cross-references:
* COG: COG3396

References:
* Ferrandez A et al. Catabolism of phenylacetic acid in Escherichia coli. Characterization of a new aerobic hybrid pathway. J Biol Chem 273:25974-86 (1998) PMID:9748275
* Teufel R et al. Bacterial phenylalanine and phenylacetate catabolic pathway revealed. Proc Natl Acad Sci U S A 107:14390-5 (2010) doi:10.1073/pnas.1005399107
* Teufel R et al. Studies on the mechanism of ring hydrolysis in phenylacetate degradation: a metabolic branching point. J Biol Chem 286:11021-34 (2011) doi:10.1074/jbc.M110.196667
